Reaction: (R)-mandelonitrile (MNXM1106179) + Flavin (MNXM729101) + H2O (WATER) = phenylacetonitrile (MNXM2709) + Reduced flavin (MNXM728242) + O2 (MNXM735438)
Not balanced or not checked.
Compounds:
- (R)-mandelonitrile (MNXM1106179; chebi:18450), C8H7NO, charge 0, SMILES N#C[C@H](O)C1=CC=CC=C1
- Flavin (MNXM729101; seedM:cpd11630), C12H9N4O2*, charge 0, SMILES [*]N1C2=CC(C)=C(C)C=C2N=C2C(=O)NC(=O)N=C21
- H2O (WATER; mnx:WATER), H2O, charge 0, SMILES [H]O[H]
- phenylacetonitrile (MNXM2709; chebi:25979), C8H7N, charge 0, SMILES N#CCC1=CC=CC=C1
- Reduced flavin (MNXM728242; seedM:cpd21035), C12H11N4O2*, charge 0, SMILES [*]N1C2=CC(C)=C(C)C=C2NC2C(=O)NC(=O)N=C21
- O2 (MNXM735438; chebi:15379), O2, charge 0, SMILES O=O

The same reaction in each source database:
- ModelSEED: O2 + Benzyl cyanide + Reduced flavin = H2O + H+ + Mandelonitrile + Flavin

Names: phenylacetonitrile alpha-monooxygenase
EC numbers: 1.14.14.77 (phenylacetonitrile alpha-monooxygenase)
Source identifiers: ModelSEED rxn44098
MetaNetX MNXR185532
